Glycan: (GlcNAc)2 (Man)2 (PP-Dol)1
KEGG glycan G12702

Properties
* Mass: 730.7 (PP-Dol)
* Composition: (GlcNAc)2 (Man)2 (PP-Dol)1

Cross-references
* GlyTouCan: G05108UT
* JCGGDB: JCGG-STR026623

References
* Warren CD et al. Synthesis of the tetrasaccharide lipid intermediate P1-dolichyl P2-[O-alpha-D-mannopyranosyl-(1----6)-O-beta-D-mannopyranosyl-(1----4) -O-(2- acetamido-2-deoxy-beta-D-glucopyranosyl)-(1----4)-2-acetamido-2- deoxy-alpha-D-glucopyranosyl] diphosphate. Carbohydr Res 169:221-33 (1987) PMID:3427586
